Caption: Pathway to frailty. Proinflammatory signals, including IL-6 and TNF-α, increase with age, as do markers of activated coagulation, including D-dimer, fibrinogen, PAI, and Factor VIII. To the extent that these are primary processes, they may contribute to a cycle of physiologic changes that, in composite, are described as “frailty.”
Paper: Inflammation, Coagulation, and the Pathway to Frailty. Bindu Kanapuru, et al. Am J Med. 2009 Jul;122(7):605-613. PMC5999023, F1
Pathway figure: Pathway to frailty
